Regulon: TrpR regulon
Species: Citrobacter koseri ATCC BAA-895
Database: RegPrecise 3
Biological process: Tryptophan biosynthesis
Effector: Tryptophan
Regulator family: TrpR
Regulator locus tag: CKO_03393
Regulog: TrpR - Enterobacteriales
Regulator type: Transcription factor
Regulation mode: repressor
Size: 11 genes in 5 operons
Method: comparative genomics reconstruction; positions are relative to the first gene's start codon

Regulated operons:
- trpE-trpD-trpC-trpB-trpA. Site: CGAACTAGTTAACTAGTACG at -174 (score 6.3). Genes: trpE (CKO_01340): Anthranilate synthase, aminase component (EC 4.1.3.27); trpD (CKO_01339): Anthranilate synthase, amidotransferase component (EC 4.1.3.27) / Anthranilate phosphoribosyltransferase (EC 2.4.2.18); trpC (CKO_01338): Indole-3-glycerol phosphate synthase (EC 4.1.1.48) / Phosphoribosylanthranilate isomerase (EC 5.3.1.24); trpB (CKO_01337): Tryptophan synthase beta chain (EC 4.2.1.20); trpA (CKO_01336): Tryptophan synthase alpha chain (EC 4.2.1.20).
- trpR. Site: CGTACTCGTTAAAGAGTACA at -97 (score 6). Genes: trpR (CKO_03393): Trp operon repressor.
- mtr. Site: TGTACTCGCGTACTGGTACA at -72 (score 5.4). Genes: mtr (CKO_04558): Tryptophan-specific transport protein.
- aroL-yaiA-aroM. Site: TGTACTAGTTTGGTGGTATG at -136 (score 5.4). Genes: aroL (CKO_02783): Shikimate kinase III (EC 2.7.1.71); yaiA (CKO_02782): putative cytoplasmic protein; aroM (CKO_02781): AroM family protein.
- aroH. Sites: TGTACTAACAAACTAGTGCA at -173 (score 4.5); CAAACTAGTGCAAGAGTTCA at -165 (score 4.5). Genes: aroH (CKO_01728): 2-keto-3-deoxy-D-arabino-heptulosonate-7-phosphate synthase (EC 2.5.1.54).
